# Tbp (TATA box binding protein)

Organism: Mus musculus
Source: TRRUST v2
Content: regulatory links found by sentence-based text mining and checked by hand

Activated targets (2):
- Prg2 (proteoglycan 2, bone marrow): PMID 1698607
- Fos (Fos proto-oncogene, AP-1 transcription factor subunit): PMID 15767669

Repressed targets (2):
- Nf1 (neurofibromin 1): PMID 15767669
- Ntrk1 (neurotrophic tyrosine kinase, receptor, type 1): PMID 19643914

Targets, direction not stated (3):
- Polr2f (polymerase (RNA) II (DNA directed) polypeptide F): PMID 22013162
- Csrp3 (cysteine and glycine-rich protein 3): PMID 7835344
- Fgf23 (fibroblast growth factor 23): PMID 15671080
